# WFDC3
Organism: Homo sapiens
Identifier: Q8IUB2
Protein name: WAP four-disulfide core domain protein 3

Regulation collected from pathway and interaction resources:
1. AR (Androgen receptor) regulates transcription of WFDC3 [HTRIdb; PMID 20610535]

Intercellular roles and location: ecm, secreted, secreted peptidase inhibitor